GltC regulon
Staphylococcus capitis SK14, RegPrecise 3

Biological process: Glutamate metabolism
Effector: 2-oxoglutarate; Glutamate
Regulator family: LysR
Regulator locus tag: STACA0001_1493
Regulog: GltC - Staphylococcaceae
Regulator type: Transcription factor
Regulation mode: activator
Size: 3 genes in 2 operons
Method: comparative genomics reconstruction; positions are relative to the first gene's start codon

Regulated operons:
- gltC. Sites: ATATATAAATTAGAT at -119 (score 5); ATCTAAAAAATAGAA at -97 (score 5.2). Genes: gltC (STACA0001_1493): transcription activator of glutamate synthase operon.
- gltB-gltD. Sites: TTCTATTTTTTAGAT at -118 (score 5.2); ATCTAATTTATATAT at -96 (score 5). Genes: gltB (STACA0001_1494): glutamate synthase large subunit; gltD (STACA0001_1495): glutamate synthase small subunit.
